# CL-LK-MASP1 lectin-protease complex
Organism: Homo sapiens
Complex Portal accession: CPX-6181
Also called: Collectin10-Collectin-11-MASP1 complex; COLEC10-COLEC11-MASP1 lectin-protease complex; Collectin CL-LK-MASP1 complex

Calcium-dependent pattern-recognition receptor and serine protease complex of the lectin pathway (LP) of complement activation. Activates the LP by binding sugar moieties of pathogen-associated molecular patterns (PAMPs) displayed on microbes via the lectin COLEC10-COLEC11 subcomplex. Binds preferentially to high-mannose oligosaccharides with at least one terminal alpha-1,2-linked mannose epitope, l-fucose, galactose, N-acetylglucosamine, N-acetylgalactosamine, fucosylated glycans and lipopolysaccharides. MASP1 protease is probably activated by cleavage by a MASP1 from a neighbouring CL-LK-MASP1 complex and in turn cleaves and activates MASP2 protease in CL-LK-MASP2 complex (CPX-6240) and complement precursor C4 (P0C0L4). Also plays a role in apoptosis through its ability to bind in a calcium-independent manner the DNA present at the surface of apoptotic cells and to activate the complement in response to this binding.

Properties: Collagen-like coiled-coil helices of COLEC10 and COLEC11 in the ratio of 1:2 form stable trimers that associate in their N-terminal half to form a stalk and terminate in a C-terminal globular domain. These trimers further oligomerize through their N‐terminal regions. The collagen‐like triple helix domain provides the interaction site for MASPs. MASP1 protruding from this complex probably binds and activates MSAP2 protease in CL-LK-MASP2 complex (CPX-6240) possibly forming a larger complex. MASP1 is activated by proteolytic cleavage into a heavy and light chain which remain bound to each other within the larger complex. MASP-3 (P48740-2) and MAp44 (P48740-3) are isoforms of MASP1. Although MASP-3 contains a MASP-like catalytic domain and can bind MBL2 it may not be functionally active. Both proteins may act as accessory proteins of this complex.

Gene Ontology: calcium ion binding (GO:0005509); extracellular space (GO:0005615); carbohydrate binding (GO:0030246); pattern recognition receptor activity (GO:0038187); extrinsic component of external side of plasma membrane (GO:0031232); cell surface pattern recognition receptor signaling pathway (GO:0002752); complement activation, lectin pathway (GO:0001867); serine-type endopeptidase activity (GO:0004252); proteolysis (GO:0006508); serine-type endopeptidase complex (GO:1905370); positive regulation of opsonization (GO:1903028); DNA binding (GO:0003677)

Components:
- MASP1 processed chain (Mannan-binding lectin serine protease 1, UniProt P48740-PRO_0000027593)
- MASP1 processed chain (Mannan-binding lectin serine protease 1, UniProt P48740-PRO_0000027594)
- COLEC11 (Collectin-11, UniProt Q9BWP8)
- COLEC10 (Collectin-10, UniProt Q9Y6Z7)

EC: 3.4.21
PDB structures: 3dem, 4ymd, 3gov, 4aqb, 2j64, 4yli
Evidence: biological system reconstruction evidence based on inference from background scientific knowledge used in manual assertion (ECO:0005547)
References: PMID 26489954, PMID 25912189, PMID 24174618, PMID 20956340